Relations of Homo sapiens SELENOF in Comparative Toxicogenomics Database, through Pathway Commons
Pathway Commons computed the links between genes from records about chemicals. Many just mean that two genes share a chemical or a treatment in the cited papers.

SELENOF has its state changed by AQP7 [PMID 11972053, 32406909]; AQP9 [PMID 11972053, 19341753, 32406909]; AS3MT [PMID 28537708, 32406909]; CTSL [PMID 23968587, 32406909]; GSTO1 [PMID 16930657, 32406909]; PNP [PMID 12928150, 19248796, 32406909]; SLCO1B1 [PMID 16479312, 32406909].
SELENOF is affected by 2,2',4,4'-Tetrabromodiphenyl ether [PMID 31675489]; 4,4'-sulfonyldiphenol [PMID 34186270]; Bisphenol B [PMID 34186270]; CD437 [PMID 12958071]; CGP 52608 [PMID 28238834]; Delta(9)-tetrahydrocannabinol [PMID 32103029]; Lactic Acid [PMID 30851411]; aflatoxin B1 [PMID 27153756]; aflatoxin M1 [PMID 30928695]; arsenite(3-) [PMID 32406909]; bisphenol A [PMID 31675489]; bisphenol F [PMID 34186270]; chloropicrin [PMID 26352163, 28476498]; cyclosporin A [PMID 20106945]; decabromodiphenyl ether [PMID 31675489]; dicrotophos [PMID 28302478]; disodium selenite [PMID 18175754, 28213321]; gallic acid [PMID 34408198]; ivermectin [PMID 32959892]; potassium dichromate [PMID 23718831]; selenomethylselenocysteine [PMID 18514395]; sunitinib [PMID 31533062]; valproic acid [PMID 29154799].
SELENOF is in a complex with G3BP1; RORA.